fluoranthene (part 3 of 4)
Mus musculus, Comparative Toxicogenomics Database, MeSH C007738

- [1-methylanthracene co-treated with fluoranthene] results in increased expression of MIDEAS mRNA (PMID 28329830)
- [1-methylanthracene co-treated with fluoranthene] results in increased expression of MIR155 mRNA (PMID 28329830)
- [1-methylanthracene co-treated with fluoranthene] results in increased expression of MIR1938 mRNA (PMID 28329830)
- [1-methylanthracene co-treated with fluoranthene] results in decreased expression of MIR22 mRNA (PMID 28329830)
- [1-methylanthracene co-treated with fluoranthene] results in decreased expression of MMAB mRNA (PMID 28329830)
- [1-methylanthracene co-treated with fluoranthene] results in increased expression of MMD mRNA (PMID 28329830)
- [1-methylanthracene co-treated with fluoranthene] results in decreased expression of MMGT2 mRNA (PMID 28329830)
- [1-methylanthracene co-treated with fluoranthene] results in increased expression of MMP10 mRNA (PMID 28329830)
- [1-methylanthracene co-treated with fluoranthene] results in increased expression of MMP13 mRNA (PMID 28329830)
- SB 203580 inhibits the reaction [[1-methylanthracene co-treated with fluoranthene] results in increased expression of MMP13 mRNA] (PMID 28329830)
- [1-methylanthracene co-treated with fluoranthene] results in decreased expression of MMP28 mRNA (PMID 28329830)
- [1-methylanthracene co-treated with fluoranthene] results in increased expression of MMP3 mRNA (PMID 28329830)
- [1-methylanthracene co-treated with fluoranthene] results in increased expression of MNDA mRNA (PMID 28329830)
- [1-methylanthracene co-treated with fluoranthene] results in increased expression of MNT mRNA (PMID 28329830)
- [1-methylanthracene co-treated with fluoranthene] results in decreased expression of MOSPD3 mRNA (PMID 28329830)
- [1-methylanthracene co-treated with fluoranthene] results in decreased expression of MOV10 mRNA (PMID 28329830)
- [1-methylanthracene co-treated with fluoranthene] results in increased expression of MPP2 mRNA (PMID 28329830)
- [1-methylanthracene co-treated with fluoranthene] results in decreased expression of MPV17L2 mRNA (PMID 28329830)
- [1-methylanthracene co-treated with fluoranthene] results in decreased expression of MRPL28 mRNA (PMID 28329830)
- [1-methylanthracene co-treated with fluoranthene] results in decreased expression of MRPL36 mRNA (PMID 28329830)
- [1-methylanthracene co-treated with fluoranthene] results in decreased expression of MRPL51 mRNA (PMID 28329830)
- [1-methylanthracene co-treated with fluoranthene] results in decreased expression of MSMO1 mRNA (PMID 28329830)
- [1-methylanthracene co-treated with fluoranthene] results in increased expression of MTCL3 mRNA (PMID 28329830)
- [1-methylanthracene co-treated with fluoranthene] results in increased expression of MTHFD2 mRNA (PMID 28329830)
- [1-methylanthracene co-treated with fluoranthene] results in increased expression of MTMR10 mRNA (PMID 28329830)
- SB 203580 inhibits the reaction [[1-methylanthracene co-treated with fluoranthene] results in increased expression of MTMR10 mRNA] (PMID 28329830)
- [1-methylanthracene co-treated with fluoranthene] results in increased expression of MUC2 mRNA (PMID 28329830)
- [1-methylanthracene co-treated with fluoranthene] results in decreased expression of MVD mRNA (PMID 28329830)
- [1-methylanthracene co-treated with fluoranthene] results in decreased expression of MVK mRNA (PMID 28329830)
- [1-methylanthracene co-treated with fluoranthene] results in decreased expression of MXRA7 mRNA (PMID 28329830)
- [1-methylanthracene co-treated with fluoranthene] results in increased expression of MYC mRNA (PMID 28329830)
- [1-methylanthracene co-treated with fluoranthene] results in increased expression of MYH6 mRNA (PMID 28329830)
- [1-methylanthracene co-treated with fluoranthene] results in decreased expression of MYL12B mRNA (PMID 28329830)
- [1-methylanthracene co-treated with fluoranthene] results in decreased expression of NAPEPLD mRNA (PMID 28329830)
- [1-methylanthracene co-treated with fluoranthene] results in decreased expression of NARF mRNA (PMID 28329830)
- [1-methylanthracene co-treated with fluoranthene] results in decreased expression of NCS1 mRNA (PMID 28329830)
- [1-methylanthracene co-treated with fluoranthene] results in decreased expression of NDE1 mRNA (PMID 28329830)
- [1-methylanthracene co-treated with fluoranthene] results in increased expression of NDEL1 mRNA (PMID 28329830)
- [1-methylanthracene co-treated with fluoranthene] results in increased expression of NDRG1 mRNA (PMID 28329830)
- [1-methylanthracene co-treated with fluoranthene] results in increased expression of NEAT1 mRNA (PMID 28329830)
- [1-methylanthracene co-treated with fluoranthene] results in increased expression of NEDD4L mRNA (PMID 28329830)
- [1-methylanthracene co-treated with fluoranthene] results in increased expression of NEURL3 mRNA (PMID 28329830)
- [1-methylanthracene co-treated with fluoranthene] results in increased expression of NFE2L2 mRNA (PMID 28329830)
- [phenanthrene co-treated with fluoranthene co-treated with pyrene] results in increased expression of NFE2L2 mRNA (PMID 37888695)
- [1-methylanthracene co-treated with fluoranthene] results in increased expression of NFIL3 mRNA (PMID 28329830)
- [1-methylanthracene co-treated with fluoranthene] results in increased expression of NFKB2 mRNA (PMID 28329830)
- [1-methylanthracene co-treated with fluoranthene] results in increased expression of NFKBIE mRNA (PMID 28329830)
- [1-methylanthracene co-treated with fluoranthene] results in increased expression of NFKBIZ mRNA (PMID 28329830)
- [1-methylanthracene co-treated with fluoranthene] results in increased expression of NHS mRNA (PMID 28329830)
- [1-methylanthracene co-treated with fluoranthene] results in decreased expression of NKAIN1 mRNA (PMID 28329830)
- [1-methylanthracene co-treated with fluoranthene] results in increased expression of NMD3 mRNA (PMID 28329830)
- [1-methylanthracene co-treated with fluoranthene] results in increased expression of NOL8 mRNA (PMID 28329830)
- [1-methylanthracene co-treated with fluoranthene] results in increased expression of NOP58 mRNA (PMID 28329830)
- [1-methylanthracene co-treated with fluoranthene] results in increased expression of NQO1 mRNA (PMID 28329830)
- SB 203580 inhibits the reaction [[1-methylanthracene co-treated with fluoranthene] results in increased expression of NQO1 mRNA] (PMID 28329830)
- [1-methylanthracene co-treated with fluoranthene] results in decreased expression of NQO2 mRNA (PMID 28329830)
- [1-methylanthracene co-treated with fluoranthene] results in increased expression of NR1D1 mRNA (PMID 28329830)
- [1-methylanthracene co-treated with fluoranthene] results in increased expression of NR1D2 mRNA (PMID 28329830)
- [1-methylanthracene co-treated with fluoranthene] results in increased expression of NR1H4 mRNA (PMID 28329830)
- fluoranthene binds to and results in increased activity of NR1I2 protein (PMID 33049310)
- [1-methylanthracene co-treated with fluoranthene] results in increased expression of NR3C1 mRNA (PMID 28329830)
- [1-methylanthracene co-treated with fluoranthene] results in increased expression of NR4A1 mRNA (PMID 28329830)
- SB 203580 inhibits the reaction [[1-methylanthracene co-treated with fluoranthene] results in increased expression of NR4A1 mRNA] (PMID 28329830)
- [1-methylanthracene co-treated with fluoranthene] results in increased expression of NR4A2 mRNA (PMID 28329830)
- [1-methylanthracene co-treated with fluoranthene] results in increased expression of NR4A3 mRNA (PMID 28329830)
- [1-methylanthracene co-treated with fluoranthene] results in increased expression of NRG1 mRNA (PMID 28329830)
- [1-methylanthracene co-treated with fluoranthene] results in decreased expression of NSDHL mRNA (PMID 28329830)
- [1-methylanthracene co-treated with fluoranthene] results in increased expression of NT5DC3 mRNA (PMID 28329830)
- [1-methylanthracene co-treated with fluoranthene] results in decreased expression of NUDT16L1 mRNA (PMID 28329830)
- [1-methylanthracene co-treated with fluoranthene] results in decreased expression of OAZ2 mRNA (PMID 28329830)
- [1-methylanthracene co-treated with fluoranthene] results in decreased expression of OGFRL1 mRNA (PMID 28329830)
- [1-methylanthracene co-treated with fluoranthene] results in increased expression of OLR1 mRNA (PMID 28329830)
- SB 203580 inhibits the reaction [[1-methylanthracene co-treated with fluoranthene] results in increased expression of OLR1 mRNA] (PMID 28329830)
- [1-methylanthracene co-treated with fluoranthene] results in decreased expression of OMA1 mRNA (PMID 28329830)
- [1-methylanthracene co-treated with fluoranthene] results in decreased expression of OR4X6 mRNA (PMID 28329830)
- [1-methylanthracene co-treated with fluoranthene] results in increased expression of OR51I2 mRNA (PMID 28329830)
- [1-methylanthracene co-treated with fluoranthene] results in decreased expression of ORMDL1 mRNA (PMID 28329830)
- [1-methylanthracene co-treated with fluoranthene] results in decreased expression of ORMDL2 mRNA (PMID 28329830)
- [1-methylanthracene co-treated with fluoranthene] results in increased expression of OSBPL2 mRNA (PMID 28329830)
- [1-methylanthracene co-treated with fluoranthene] results in increased expression of OSER1 mRNA (PMID 28329830)
- [1-methylanthracene co-treated with fluoranthene] results in increased expression of OSGIN1 mRNA (PMID 28329830)
- SB 203580 inhibits the reaction [[1-methylanthracene co-treated with fluoranthene] results in increased expression of OSGIN1 mRNA] (PMID 28329830)
- [1-methylanthracene co-treated with fluoranthene] results in increased expression of OSMR mRNA (PMID 28329830)
- [1-methylanthracene co-treated with fluoranthene] results in decreased expression of P4HA2 mRNA (PMID 28329830)
- [1-methylanthracene co-treated with fluoranthene] results in increased expression of PAQR3 mRNA (PMID 28329830)
- [1-methylanthracene co-treated with fluoranthene] results in decreased expression of PARS2 mRNA (PMID 28329830)
- [1-methylanthracene co-treated with fluoranthene] results in increased expression of PAWR mRNA (PMID 28329830)
- [1-methylanthracene co-treated with fluoranthene] results in decreased expression of PCBD2 mRNA (PMID 28329830)
- [1-methylanthracene co-treated with fluoranthene] results in decreased expression of PCDHB16 mRNA (PMID 28329830)
- [1-methylanthracene co-treated with fluoranthene] results in decreased expression of PDK1 mRNA (PMID 28329830)
- [1-methylanthracene co-treated with fluoranthene] results in increased expression of PER1 mRNA (PMID 28329830)
- [1-methylanthracene co-treated with fluoranthene] results in increased expression of PER2 mRNA (PMID 28329830)
- [1-methylanthracene co-treated with fluoranthene] results in decreased expression of PFKL mRNA (PMID 28329830)
- [1-methylanthracene co-treated with fluoranthene] results in decreased expression of PGAM1 mRNA (PMID 28329830)
- [1-methylanthracene co-treated with fluoranthene] results in decreased expression of PGM2 mRNA (PMID 28329830)
- [1-methylanthracene co-treated with fluoranthene] results in decreased expression of PGP mRNA (PMID 28329830)
- [1-methylanthracene co-treated with fluoranthene] results in increased expression of PHLDA1 mRNA (PMID 28329830)
- SB 203580 inhibits the reaction [[1-methylanthracene co-treated with fluoranthene] results in increased expression of PHLDA1 mRNA] (PMID 28329830)
- [1-methylanthracene co-treated with fluoranthene] results in increased expression of PI4K2B mRNA (PMID 28329830)
- [1-methylanthracene co-treated with fluoranthene] results in increased expression of PIM3 mRNA (PMID 28329830)
- [1-methylanthracene co-treated with fluoranthene] results in decreased expression of PIP4K2B mRNA (PMID 28329830)
- [1-methylanthracene co-treated with fluoranthene] results in increased expression of PITPNC1 mRNA (PMID 28329830)
- [1-methylanthracene co-treated with fluoranthene] results in increased expression of PLA2G4A mRNA (PMID 28329830)
- [1-methylanthracene co-treated with fluoranthene] results in increased phosphorylation of and results in increased activity of PLA2G4A protein (PMID 30690640)
- [1-methylanthracene co-treated with fluoranthene] results in increased expression of PLAUR mRNA (PMID 28329830)
- SB 203580 inhibits the reaction [[1-methylanthracene co-treated with fluoranthene] results in increased expression of PLAUR mRNA] (PMID 28329830)
- [1-methylanthracene co-treated with fluoranthene] results in increased expression of PLCD3 mRNA (PMID 28329830)
- [1-methylanthracene co-treated with fluoranthene] results in increased expression of PLCL2 mRNA (PMID 28329830)
- [1-methylanthracene co-treated with fluoranthene] results in decreased expression of PLEKHA2 mRNA (PMID 28329830)
- [1-methylanthracene co-treated with fluoranthene] results in increased expression of PLEKHF1 mRNA (PMID 28329830)
- [1-methylanthracene co-treated with fluoranthene] results in increased expression of PLK2 mRNA (PMID 28329830)
- [1-methylanthracene co-treated with fluoranthene] results in increased expression of PLK3 mRNA (PMID 28329830)
- [1-methylanthracene co-treated with fluoranthene] results in decreased expression of PML mRNA (PMID 28329830)
- [1-methylanthracene co-treated with fluoranthene] results in increased expression of PNRC2 mRNA (PMID 28329830)
- [1-methylanthracene co-treated with fluoranthene] results in decreased expression of POFUT4 mRNA (PMID 28329830)
- [1-methylanthracene co-treated with fluoranthene] results in decreased expression of POLR2D mRNA (PMID 28329830)
- [1-methylanthracene co-treated with fluoranthene] results in increased expression of POLR3D mRNA (PMID 28329830)
- [1-methylanthracene co-treated with fluoranthene] results in decreased expression of POLR3G mRNA (PMID 28329830)
- [1-methylanthracene co-treated with fluoranthene] results in decreased expression of POMGNT2 mRNA (PMID 28329830)
- [1-methylanthracene co-treated with fluoranthene] results in decreased expression of POMK mRNA (PMID 28329830)
- [1-methylanthracene co-treated with fluoranthene] results in increased expression of PPAN mRNA (PMID 28329830)
- [1-methylanthracene co-treated with fluoranthene] results in decreased expression of PPAP2A mRNA (PMID 28329830)
- [1-methylanthracene co-treated with fluoranthene] results in increased expression of PPARD mRNA (PMID 28329830)
- [1-methylanthracene co-treated with fluoranthene] results in increased expression of PPP1R15A mRNA (PMID 28329830)
- [1-methylanthracene co-treated with fluoranthene] results in decreased expression of PPP1R3B mRNA (PMID 28329830)
- [1-methylanthracene co-treated with fluoranthene] results in increased expression of PPRC1 mRNA (PMID 28329830)
- [1-methylanthracene co-treated with fluoranthene] results in decreased expression of PRELID1 mRNA (PMID 28329830)
- [1-methylanthracene co-treated with fluoranthene] results in decreased expression of PRELP mRNA (PMID 28329830)
- [1-methylanthracene co-treated with fluoranthene] results in decreased expression of PRKACA mRNA (PMID 28329830)
- [1-methylanthracene co-treated with fluoranthene] promotes the reaction [Benzo(a)pyrene results in increased expression of PTGS2 mRNA] (PMID 29170806)
- [1-methylanthracene co-treated with fluoranthene] results in increased expression of PTGS2 mRNA (PMID 28329830, 29170806)
- [1-methylanthracene co-treated with fluoranthene] results in increased expression of PTGS2 protein (PMID 30690640)
- SB 203580 inhibits the reaction [[1-methylanthracene co-treated with fluoranthene] results in increased expression of PTGS2 mRNA] (PMID 28329830)
- [1-methylanthracene co-treated with fluoranthene] results in increased expression of PTPN2 mRNA (PMID 28329830)
- [1-methylanthracene co-treated with fluoranthene] results in increased expression of PTPN22 mRNA (PMID 28329830)
- [1-methylanthracene co-treated with fluoranthene] results in increased expression of PTPRE mRNA (PMID 28329830)
- [1-methylanthracene co-treated with fluoranthene] results in increased expression of PTX3 mRNA (PMID 28329830)
- SB 203580 inhibits the reaction [[1-methylanthracene co-treated with fluoranthene] results in increased expression of PTX3 mRNA] (PMID 28329830)
- [1-methylanthracene co-treated with fluoranthene] results in increased expression of PVR mRNA (PMID 28329830)
- [1-methylanthracene co-treated with fluoranthene] results in increased expression of PXDC1 mRNA (PMID 28329830)
- [1-methylanthracene co-treated with fluoranthene] results in decreased expression of PXDN mRNA (PMID 28329830)
- [1-methylanthracene co-treated with fluoranthene] results in decreased expression of QPCTL mRNA (PMID 28329830)
- [1-methylanthracene co-treated with fluoranthene] results in increased expression of QTRT2 mRNA (PMID 28329830)
- [1-methylanthracene co-treated with fluoranthene] results in decreased expression of RAB1B mRNA (PMID 28329830)
- [1-methylanthracene co-treated with fluoranthene] results in increased expression of RAB20 mRNA (PMID 28329830)
- [1-methylanthracene co-treated with fluoranthene] results in decreased expression of RAB29 mRNA (PMID 28329830)
- [1-methylanthracene co-treated with fluoranthene] results in decreased expression of RAB3D mRNA (PMID 28329830)
- [1-methylanthracene co-treated with fluoranthene] results in increased expression of RABGGTB mRNA (PMID 28329830)
- [1-methylanthracene co-treated with fluoranthene] results in increased expression of RANBP9 mRNA (PMID 28329830)
- [1-methylanthracene co-treated with fluoranthene] results in increased expression of RAPGEF2 mRNA (PMID 28329830)
- [1-methylanthracene co-treated with fluoranthene] results in increased expression of RASGEF1B mRNA (PMID 28329830)
- [1-methylanthracene co-treated with fluoranthene] results in increased expression of RASSF1 mRNA (PMID 28329830)
- [1-methylanthracene co-treated with fluoranthene] results in decreased expression of RASSF3 mRNA (PMID 28329830)
- [1-methylanthracene co-treated with fluoranthene] results in increased expression of RASSF8 mRNA (PMID 28329830)
- [1-methylanthracene co-treated with fluoranthene] results in increased expression of RBM33 mRNA (PMID 28329830)
- [1-methylanthracene co-treated with fluoranthene] results in increased expression of RBPJ-PS3 mRNA (PMID 28329830)
- [1-methylanthracene co-treated with fluoranthene] results in decreased expression of RDH11 mRNA (PMID 28329830)
- [1-methylanthracene co-treated with fluoranthene] results in decreased expression of RECK mRNA (PMID 28329830)
- [1-methylanthracene co-treated with fluoranthene] results in decreased expression of REEP6 mRNA (PMID 28329830)
- [phenanthrene co-treated with fluoranthene co-treated with pyrene] results in increased expression of RELA mRNA (PMID 37888695)
- [1-methylanthracene co-treated with fluoranthene] results in increased expression of RELB mRNA (PMID 28329830)
- [1-methylanthracene co-treated with fluoranthene] results in decreased expression of RFLNB mRNA (PMID 28329830)
- [1-methylanthracene co-treated with fluoranthene] results in decreased expression of RHBDD2 mRNA (PMID 28329830)
- [1-methylanthracene co-treated with fluoranthene] results in increased expression of RHBDF2 mRNA (PMID 28329830)
- [1-methylanthracene co-treated with fluoranthene] results in increased expression of RHPN2 mRNA (PMID 28329830)
- [1-methylanthracene co-treated with fluoranthene] results in increased expression of RIPK2 mRNA (PMID 28329830)
- [1-methylanthracene co-treated with fluoranthene] results in increased expression of RND1 mRNA (PMID 28329830)
- [1-methylanthracene co-treated with fluoranthene] results in increased expression of RND3 mRNA (PMID 28329830)
- SB 203580 inhibits the reaction [[1-methylanthracene co-treated with fluoranthene] results in increased expression of RND3 mRNA] (PMID 28329830)
- [1-methylanthracene co-treated with fluoranthene] results in increased expression of RNF125 mRNA (PMID 28329830)
- [1-methylanthracene co-treated with fluoranthene] results in increased expression of RNF19B mRNA (PMID 28329830)
- [1-methylanthracene co-treated with fluoranthene] results in increased expression of RNF217 mRNA (PMID 28329830)
- [1-methylanthracene co-treated with fluoranthene] results in increased expression of RNU11 mRNA (PMID 28329830)
- [1-methylanthracene co-treated with fluoranthene] results in increased expression of RORA mRNA (PMID 28329830)
- [1-methylanthracene co-treated with fluoranthene] results in increased expression of RPP38 mRNA (PMID 28329830)
- [1-methylanthracene co-treated with fluoranthene] results in increased expression of RUSC2 mRNA (PMID 28329830)
- [1-methylanthracene co-treated with fluoranthene] results in decreased expression of S100A16 mRNA (PMID 28329830)
- [1-methylanthracene co-treated with fluoranthene] results in decreased expression of S100A4 mRNA (PMID 28329830)
- [1-methylanthracene co-treated with fluoranthene] results in increased expression of SBNO2 mRNA (PMID 28329830)
- [1-methylanthracene co-treated with fluoranthene] results in decreased expression of SCAMP5 mRNA (PMID 28329830)
- [1-methylanthracene co-treated with fluoranthene] results in decreased expression of SCX mRNA (PMID 28329830)
- [1-methylanthracene co-treated with fluoranthene] results in increased expression of SDAD1 mRNA (PMID 28329830)
- [1-methylanthracene co-treated with fluoranthene] results in increased expression of SDE2 mRNA (PMID 28329830)
- [1-methylanthracene co-treated with fluoranthene] results in increased expression of SEC16A mRNA (PMID 28329830)
- [1-methylanthracene co-treated with fluoranthene] results in increased expression of SEC23A mRNA (PMID 28329830)
- [1-methylanthracene co-treated with fluoranthene] results in increased expression of SEC24A mRNA (PMID 28329830)
- [phenanthrene co-treated with fluoranthene co-treated with pyrene] results in increased expression of SELE mRNA (PMID 37888695)
- [1-methylanthracene co-treated with fluoranthene] results in decreased expression of SENP8 mRNA (PMID 28329830)
- [1-methylanthracene co-treated with fluoranthene] results in decreased expression of SEPHS2 mRNA (PMID 28329830)
- [1-methylanthracene co-treated with fluoranthene] results in increased expression of SERPINB2 mRNA (PMID 28329830)
- SB 203580 inhibits the reaction [[1-methylanthracene co-treated with fluoranthene] results in increased expression of SERPINB2 mRNA] (PMID 28329830)
- [1-methylanthracene co-treated with fluoranthene] results in decreased expression of SESN1 mRNA (PMID 28329830)
- [1-methylanthracene co-treated with fluoranthene] results in increased expression of SESN2 mRNA (PMID 28329830)
- [1-methylanthracene co-treated with fluoranthene] results in increased expression of SGK1 mRNA (PMID 28329830)
- [1-methylanthracene co-treated with fluoranthene] results in decreased expression of SH3BGRL3 mRNA (PMID 28329830)
- [1-methylanthracene co-treated with fluoranthene] results in decreased expression of SIGMAR1 mRNA (PMID 28329830)
- [1-methylanthracene co-treated with fluoranthene] results in increased expression of SKIL mRNA (PMID 28329830)
- [1-methylanthracene co-treated with fluoranthene] results in increased expression of SLA mRNA (PMID 28329830)
- [1-methylanthracene co-treated with fluoranthene] results in increased expression of SLC12A2 mRNA (PMID 28329830)
- [1-methylanthracene co-treated with fluoranthene] results in decreased expression of SLC16A2 mRNA (PMID 28329830)
- [1-methylanthracene co-treated with fluoranthene] results in decreased expression of SLC18B1 mRNA (PMID 28329830)
- [1-methylanthracene co-treated with fluoranthene] results in increased expression of SLC1A4 mRNA (PMID 28329830)
- [1-methylanthracene co-treated with fluoranthene] results in increased expression of SLC20A1 mRNA (PMID 28329830)
